The Clp proteases and chaperones in Plasmodium and the Plasmodium translocon of exported proteins
Structural mapping of the ClpB ATPases of Plasmodium falciparum: Targeting protein folding and secretion for antimalarial drug design. Andrew P AhYoung, et al. Protein Sci. 2015 Sep;24(9):1508-1520. PMC4570544, F1

The Clp proteases and chaperones in Plasmodium and the Plasmodium translocon of exported proteins. (A) Simplified diagram showing a red blood cell (RBC) infected by a parasite encased in the parasitophorous vacuole. The nomenclature and localization of all Plasmodium Clp chaperones and proteases are show. There are two ClpB proteins, ClpB1 and ClpB2/HSP101. All Clp proteins are localized in the apicoplast except the vacuolar ClpB2/HSP101. (B) ClpB2/HSP101 is a subunit of the parasite-derived Plasmodium translocon of exported proteins (PTEX). Plasmodium proteins are translocated across the parasitophorous vacuole membrane (PVM) into the red blood cell cytoplasm through a translocation pore composed of Exported protein-2 (EXP2). Prior to their transport, exported proteins are unfolded by the hexameric AAA+ protein ClpB2/HSP101. For some cargos, unfolding also necessitates reduction of disulfide bonds by the accessory subunit thioredoxin-2 (TRX2). The other subunits, PTEX150 and PTEX88, have unknown functions. The arrows indicate the directionality of transport from the parasitophorous vacuole (yellow) towards the erythrocyte cytoplasm (red). The relative positions of the different subunits within the complex are unknown. (C) Domain organization of the two ClpB proteins present in Plasmodium falciparum: the apicoplastic ClpB1 and the vacuolar ClpB2/HSP101. The signal sequence (SS in black) targets proteins to the general secretory pathway and the transit peptide (in magenta) is a specific signal that specifies subcellular localization to the apicoplast. The N-terminal domain (in green) is linked to the two catalytic nucleotide-binding domains (NBD) D1 (in red) and D2 (in blue) by a short basic linker (lk in grey). The D1 domains of ClpB and ClpC chaperones are characterized by the presence of a coiled-coil insertion, the middle domain also named “arm” (CC in yellow). The D2 domains usually contain a C-terminal module (in light blue). Each NBD contains two signature Walker (A and B) motifs.

Automatic matches of the figure's words to Homo sapiens gene names (unchecked): CIPC, CLPP, IK
